Pathway: putrescine biosynthesis via L-ornithine pathway
Organism: Panagrellus redivivus (Microworm)

Class: Amine and polyamine biosynthesis

Sub-pathway: putrescine from L-ornithine
Step 1 of 1: Ornithine decarboxylase, gene ODC, UniProt P49725, EC 4.1.1.17
  L-ornithine + H(+) = putrescine + CO2 [RHEA:22964]
  Cofactors: pyridoxal 5'-phosphate
  Regulation: Inhibited by antizyme (AZ) in response to polyamine levels. AZ inhibits the assembly of the functional homodimer by binding to ODC monomers and targeting them for ubiquitin-independent proteolytic destruction by the 26S proteasome.
  Function: Catalyzes the first and rate-limiting step of polyamine biosynthesis that converts ornithine into putrescine, which is the precursor for the polyamines, spermidine and spermine. Polyamines are essential for cell proliferation and are implicated in cellular processes, ranging from DNA replication to apoptosis.
